Pathway: L-leucine biosynthesis
Organism: Streptococcus sanguinis (strain SK36)

Class: Amino-acid biosynthesis

Sub-pathway: L-leucine from 3-methyl-2-oxobutanoate
Step 2 of 4: 3-isopropylmalate dehydratase large subunit, gene leuC (SSA_0980), UniProt A3CMJ2, EC 4.2.1.33
  (2R,3S)-3-isopropylmalate = (2S)-2-isopropylmalate [RHEA:32287]
  Cofactors: [4Fe-4S] cluster
  Function: Catalyzes the isomerization between 2-isopropylmalate and 3-isopropylmalate, via the formation of 2-isopropylmaleate.
  Evidence for the pathway: by sequence model
Step 2 of 4: 3-isopropylmalate dehydratase small subunit, gene leuD (SSA_0981), UniProt A3CMJ3, EC 4.2.1.33
  (2R,3S)-3-isopropylmalate = (2S)-2-isopropylmalate [RHEA:32287]
  Function: Catalyzes the isomerization between 2-isopropylmalate and 3-isopropylmalate, via the formation of 2-isopropylmaleate.
  Evidence for the pathway: by sequence model
